Pathway figure: “Weird” Mitochondrial Fatty Acid Oxidation as a Metabolic “Secret” of Cancer
Paper: A “Weird” Mitochondrial Fatty Acid Oxidation as a Metabolic “Secret” of Cancer. Zhivko Zhelev, et al. Oxid Med Cell Longev. 2022;2022:2339584. PMC8847026, F1

Caption: Metabolic flux in the pentose phosphate pathway (PPP) after oxidative stress and/or GAPDH inhibition in cells (adapted according to Kuehne et al. []). The metabolic rerouting in oxidative and nonoxidative PPP has important physiological roles in stabilization of the redox balance and ROS clearance. Acute activation of oxidative PPP is considered a first-line response to oxidative stress in cells. Oxidants induce rerouting of glucose flux into oxidative PPP within seconds. Initial rerouting is independent of GADPH inhibition. Multiple cycling of carbon compounds in the oxidative PPP potentially amplifies NADPH production. The metabolic PPP activation might be involved in resistance against ROS, particularly in cancer cells. Gray arrow indicates that in cancer cells this step is not reversible due to the loss of fructose-1,6-bisphosphate activity. The black blunt end indicates the inhibition of GAPDH. G6DH: glucose-6-phosphate dehydrogenase; GAPDH: glyceraldehyde-3-phosphate dehydrogenase; PPP: pentose phosphate pathway; ROS: reactive oxygen species.
